Reaction: sphinganine 1-phosphate = phosphoethanolamine + hexadecanal
Mass and charge balanced.
Compounds:
- sphinganine 1-phosphate (MNXM1103529; chebi:57939), C18H39NO5P, charge -1, SMILES CCCCCCCCCCCCCCC[C@@H](O)[C@@H]([NH3+])COP(=O)([O-])[O-]
- phosphoethanolamine (MNXM187; chebi:58190), C2H7NO4P, charge -1, SMILES [NH3+]CCOP(=O)([O-])[O-]
- hexadecanal (MNXM528; chebi:17600), C16H32O, charge 0, SMILES CCCCCCCCCCCCCCCC=O

The same reaction in each source database:
- BiGG: Ethanolamine phosphate C2H7NO4P + Hexadecanal C16H32O = Sphinganine 1 phosphate C18H39NO5P
- KEGG: Sphinganine 1-phosphate <=> Ethanolamine phosphate + Hexadecanal
- MetaCyc: sphinganine 1-phosphate => hexadecanal + O-phosphoethanolamine
- Rhea: sphinganine 1-phosphate = hexadecanal + phosphoethanolamine
- ModelSEED: Sphinganine 1-phosphate = Phosphoethanolamine + Hexadecanal
- VMH: (2S,3R)-2-azaniumyl-3-hydroxyoctadecyl phosphate => O-phosphonatoethanaminium(1-) + hexadecanal
- VMH: O-phosphonatoethanaminium(1-) + hexadecanal => (2S,3R)-2-azaniumyl-3-hydroxyoctadecyl phosphate

Names: Sphingosine-1-phosphate lyase 1; Sphinganine phosphate lyase; sphinganine-1-phosphate pamlmitaldehyde-lyase; Sphinganine-1-phosphate pamlmitaldehyde-lyase; R02464; Sphinganine-1-phosphate aldolase; dihydrosphingosine 1-phosphate aldolase; sphinganine phosphate lyase; sphinganine-1-phosphate aldolase; sphinganine-1-phosphate alkanal-lyase; sphinganine-1-phosphate lyase; sphinganine-1-phosphate palmitaldehyde-lyase; sphinganine-1-phosphate palmitaldehyde-lyase (phosphoethanolamine-forming); rxn1541_r
EC numbers: 4.1.2.27 (sphinganine-1-phosphate aldolase)
Source identifiers: BiGG SGPL11r, BiGG SPHPL, KEGG R02464, MetaCyc SPHINGANINE-1-PHOSPHATE-ALDOLASE-RXN, Rhea 18593, ModelSEED rxn01783, ModelSEED rxn32683, VMH SGPL11c, VMH SGPL11r, VMH r0537
MetaNetX MNXR188844
